ZBTB3: pathway-derived functional interactions
Reactome functional interaction network. Organism: Homo sapiens.

ZBTB3 is acted on by [expression control] FOS, NFYA, NFYB, SP1, SP2.